Organism: Homo sapiens
Source: DisGeNet, disease

Members (12):
1. AKT1, ALAD, BAP1, CST3, CSTB, CTSL, HES1, MLLT10, NF2, PGR, PTEN, SMO

Category: Psammomatous Meningioma